SynGO synapse annotation of Lama5
GO-CAM causal activity model. Organism: Mus musculus.
Rationale: Fig.2: "Laminin α5 Attenuates Dendritic Spine Structural Dynamics and Regulates Spine Head Size" Fig.3: "Loss of Laminin α5 from Excitatory Neurons Disrupts Hippocampal Synapses and Animal Behavior" Fig.5: "Laminin α5 Interacts Functionally with Integrin α3 to Regulate Spine Density and Animal Behavior". Experimental description: - "Conditional allele Lama5 mice (Nguyen et al., 2005) ..." - Species of overexpressed Laminin alpha5 is not stated in the paper.
Gene products: Lama5

Annotated activities:
1. activity of Lama5 [PMID 29091766]
   part of: postsynapse organization (occurs in glutamatergic synapse (part of hippocampal formation)) [PMID 29091766]